Organism: Homo sapiens
Source: CORUM
Cell line: HEK293 cells
Purification: coimmunoprecipitation
Reference: PMID 25861989

Subunits (3):
- TANK (TRAF family member associated NFKB activator): TRAF family member-associated NF-kappa-B activator
- ZC3H12A (zinc finger CCCH-type containing 12A): Endoribonuclease ZC3H12A
- USP10 (ubiquitin specific peptidase 10): Ubiquitin carboxyl-terminal hydrolase 10

Complex: TANK-USP10-ZC3H12A complex
The TANK-USP10-ZC3H12A complex is essential for the USP10-dependent deubiquitination of TRAF6 and the resolution of genotoxic NF-kappaB activation upon DNA damage.
Functions: DNA damage response; protein deubiquitination
